L-methionine biosynthesis via de novo pathway in Nostoc punctiforme (strain ATCC 29133 / PCC 73102)

Class: Amino-acid biosynthesis

Sub-pathway: O-acetyl-L-homoserine from L-homoserine
Step 1 of 1: Homoserine O-acetyltransferase, gene metXA (Npun_R6426), UniProt B2IY96, EC 2.3.1.31
  L-homoserine + acetyl-CoA = O-acetyl-L-homoserine + CoA [RHEA:13701]
  Location: Cytoplasm
  Evidence for the pathway: by sequence model
